# Gna15 (guanine nucleotide binding protein, alpha 15)

Organism: Mus musculus
Source: PhosphoSitePlus regulatory sites

Modified sites with a known effect (1):
- S334 phosphorylation: QDGGRKGsRARRFFA | domain G-alpha | function: activity, induced | note: GNA15 receptor mediated PLC-B  activation | PMID 12647293

Protein type: G protein; G protein, heterotrimeric; G protein, heterotrimeric alpha G(q)
UniProt: P30678
